Transcription factor: Med23 (mediator complex subunit 23)
Species: Mus musculus
Database: TRRUST v2
Content: regulatory links found by sentence-based text mining and checked by hand

Activated targets (3):
- Cd52 (CD52 antigen): PMID 25054639
- Egr1 (early growth response 1): PMID 25054639
- Egr2 (early growth response 2): PMID 25054639
